Ortholog: CTD small phosphatase-like protein 2
KEGG ortholog K17616
Symbol: CTDSPL2
EC: 3.1.3.-

Functional classification:
- KEGG Orthology (KO) > Brite Hierarchies > Protein families: metabolism > Protein phosphatases and associated proteins
- Protein phosphatases and associated proteins > HAD phosphatases > Fcp/Scp phosphatases

Genes in model organisms:
- Homo sapiens (human): CTDSPL2
- Mus musculus (house mouse): Ctdspl2
- Caenorhabditis elegans (nematode): scpl-3
- Arabidopsis thaliana (thale cress): SSP5, SSP4
- Rattus norvegicus (rat): Ctdspl2
- Danio rerio (zebrafish): ctdspl2b, ctdspl2a, ctdspl3
- Oryza sativa japonica (Japanese rice): 4326854, 4334791, 4342696

Cross-references:
- GO: 0004721

References:
- Ma YN et al. CTD small phosphatase like 2 (CTDSPL2) can increase epsilon- and gamma-globin gene expression in K562 cells and CD34+ cells derived from umbilical cord blood. BMC Cell Biol 11:75 (2010) doi:10.1186/1471-2121-11-75
